# Mrgprx2
Organism: Mus musculus
Protein name: Mas-related G protein-coupled receptor member X2

Ligands in cell-cell communication lists:
Cort (Cortistatin): listed by Cain 2020, LIANA mouse consensus, OmniPath ligrecextra, Yuzwa 2016; stimulation; PMID 34789875, 34789874, 12915402, 16111673
Adm (Pro-adrenomedullin): listed by Cain 2020, LIANA mouse consensus, OmniPath ligrecextra; stimulation; PMID 16111673, 34789875, 15823563
Penk (Proenkephalin-A): listed by OmniPath ligrecextra; stimulation; PMID 15163697, 11850634, 23396314, 37591889